MNXR184432: reaction in the MetaNetX namespace

Reaction: 2 H(+) + 2 Reduced-ferredoxins + O2 + 1-18:3-2-18:2-digalactosyldiacylglycerol = 2 Oxidized-ferredoxins + 1-18:3-2-18:3-digalactosyldiacylglycerol + 2 H2O
Mass and charge balanced.
Compounds:
- H(+) (MNXM1; mnx:PROTON), H, charge 1, SMILES [H+]
- Reduced-ferredoxins (MNXM681091; seedM:cpd28082), Fe2S2*8, charge 5, SMILES [*][*][Fe+2]1([*][*])S[Fe+3]([*][*])([*][*])S1
- O2 (MNXM735438; chebi:15379), O2, charge 0, SMILES O=O
- 1-18:3-2-18:2-digalactosyldiacylglycerol (MNXM9571; metacycM:CPD-8084), C51H86O15, charge 0, SMILES CC/C=C\C/C=C\C/C=C/CCCCCCCC(=O)OC[C@H](CO[C@@H]1O[C@H](CO[C@@H]2O[C@H](CO)[C@H](O)[C@H](O)[C@H]2O)[C@H](O)[C@H](O)[C@H]1O)OC(=O)CCCCCCC/C=C\C/C=C\CCCCC
- Oxidized-ferredoxins (MNXM588581; seedM:cpd27757), Fe2S2*8, charge 6, SMILES [*][*][Fe+3]1([*][*])S[Fe+3]([*][*])([*][*])S1
- 1-18:3-2-18:3-digalactosyldiacylglycerol (MNXM9573; metacycM:CPD-8081), C51H84O15, charge 0, SMILES CC/C=C\C/C=C\C/C=C\CCCCCCCC(=O)OC[C@H](CO[C@@H]1O[C@H](CO[C@@H]2O[C@H](CO)[C@H](O)[C@H](O)[C@H]2O)[C@H](O)[C@H](O)[C@H]1O)OC(=O)CCCCCCC/C=C\C/C=C/C/C=C\CC
- H2O (WATER; mnx:WATER), H2O, charge 0, SMILES [H]O[H]

The same reaction in each source database:
- ModelSEED rxn42124: O2 + 2 H+ + 1-18:3-2-18:2-digalactosyldiacylglycerol + 2 Reduced-ferredoxins = 2 H2O + 1,2-(9Z,12Z,15Z-octadecatrienoyl)-3-O-[alpha-D-galactosyl-(1->6)-O-beta-D-galactosyl]-sn-glycerol + 2 Oxidized-ferredoxins
